glutamine-rich protein 2
KEGG ortholog K24298
Symbol: QRICH2

Diseases
- Spermatogenic failure (H01282)

Functional classification
- KEGG Orthology (KO) > Brite Hierarchies > Protein families: signaling and cellular processes > Cilium and associated proteins
- Cilium and associated proteins > Motile cilia and associated proteins > Sperm associated proteins

Genes in model organisms
- Homo sapiens (human): QRICH2
- Mus musculus (house mouse): Qrich2
- Danio rerio (zebrafish): 141381325

References
- Shen Y et al. Loss-of-function mutations in QRICH2 cause male infertility with multiple morphological abnormalities of the sperm flagella. Nat Commun 10:433 (2019) doi:10.1038/s41467-018-08182-x
